AFAP1L2: pathway-derived functional interactions
Reactome functional interaction network. Organism: Homo sapiens.

AFAP1L2 is acted on by [expression control] CTCF, EGR1, EP300, FOSL2, HNF4A, JUN, MEF2A, MEF2C, NFKB1, SP1, SPI1, SRF, TCF12.